A KEGG ortholog group

Pathways:
- Antigen processing and presentation (map04612)
- Natural killer cell mediated cytotoxicity (map04650)
- Graft-versus-host disease (map05332)

Functional classification:
- KEGG Orthology (KO) > Brite Hierarchies > Protein families: signaling and cellular processes > CD molecules
- KEGG Orthology (KO) > Brite Hierarchies > Protein families: signaling and cellular processes > Lectins
- CD molecules > Proteins
- Lectins > C-Type lectins > NK cell receptors

This ortholog is killer cell lectin-like receptor subfamily D member 1.
KEGG ortholog K06516
Symbol: KLRD1, CD94

Genes in model organisms:
- Homo sapiens (human): KLRD1
- Mus musculus (house mouse): Klrd1
- Rattus norvegicus (rat): Klrd1

References:
- Chang C et al. Molecular characterization of human CD94: a type II membrane glycoprotein related to the C-type lectin superfamily. Eur J Immunol 25:2433-7 (1995) PMID:7589107
- Braud VM et al. HLA-E binds to natural killer cell receptors CD94/NKG2A, B and C. Nature 391:795-9 (1998) PMID:9486650
